One subsystem of OptFlux repository model iSR432, a genome-scale metabolic model of an organism that the file does not name: 1 reaction.

- Isopentenyl diphosphate <=> Dimethylallyl diphosphate in the cytosol. isopentenyl-diphosphateD-isomerase (EC 5.3.3.2), no gene assigned.

Subsystem: Sterol Biosynthesis